Curated chemical-gene interactions, Comparative Toxicogenomics Database
Organism: Mus musculus

The compound results in increased expression of mRNA:
- Srebf1 (PMID 10913129)

Effects on cell and tissue processes:
- [Diquat affects carbohydrate metabolic process] which results in increased abundance of the compound, in Kidney (PMID 36851058)
- [Glyphosate affects carbohydrate metabolic process] which results in decreased abundance of the compound, in Testis (PMID 37087751)

Compound: Xylose (MeSH D014994)
